# antilisterial bacteriocin subtilosin biosynthesis protein AlbA
KEGG ortholog K27612
Symbol: albA

Functional classification
KEGG Orthology (KO) > Not Included in Pathway or Brite > Unclassified: metabolism > Secondary metabolism

Genes in model organisms
Bacillus subtilis subsp. subtilis 168: albA

Cross-references
COG: COG0641
GO: 0051539

References
Fluhe L et al. The radical SAM enzyme AlbA catalyzes thioether bond formation in subtilosin A. Nat Chem Biol 8:350-7 (2012) doi:10.1038/nchembio.798
Stein T et al. Subtilosin production by two Bacillus subtilis subspecies and variance of the sbo-alb cluster. Appl Environ Microbiol 70:2349-53 (2004) doi:10.1128/AEM.70.4.2349-2353.2004
